A lipid-related gene of Rattus norvegicus (LIPID MAPS Proteome Database).

EC Number: 1.2.1.5
Catalytic Activity: An aldehyde + NAD(P)(+) + H(2)O = a carboxylate + NAD(P)H.
Function: Recognizes as substrates free retinal and cellular retinol-binding protein-bound retinal. Seems to be the key enzyme in the formation of an RA gradient along the dorso-ventral axis during the early eye development and also in the development of the olfactory system (By similarity)
Pathway: Cofactor metabolism; retinol metabolism.
Similarity: Belongs to the aldehyde dehydrogenase family
Subcellular Location: Cytoplasm .
KEGG pathways: beta-Alanine metabolism; Chemical carcinogenesis; Drug metabolism - cytochrome P450; Glycolysis / Gluconeogenesis; Histidine metabolism; Metabolic pathways; Metabolism of xenobiotics by cytochrome P450; Phenylalanine metabolism; Tyrosine metabolism
GO function: aldehyde dehydrogenase [NAD(P)+] activity (IDA); retinal dehydrogenase activity (IMP)
GO process: kidney development (IEP); pituitary gland development (IEP); response to drug (IEP); retinoic acid biosynthetic process (IMP); retinol metabolic process (IEA)
GO component: cytosol (NAS)
Domains: Aldehyde dehydrogenase N-terminal domain; Aldehyde dehydrogenase domain; Aldehyde dehydrogenase, C-terminal; Aldehyde dehydrogenase, cysteine active site; Aldehyde/histidinol dehydrogenase

The entry described above is Aldh1a3, aldehyde dehydrogenase 1 family, member A3 (Rattus norvegicus).